MNXR145901: Phospho-N-acetylmuramoyl-pentapeptide-transferase (meso-2,6-diaminopimelate)

Reaction: UMP (MNXM1104823) + H(+) (MNXM1) + Undecaprenyl-diphospho-N-acetylmuramoyl-L-alanyl-D-glutamyl-meso-2,6-diaminopimeloyl-D-alanyl-D-alanine (MNXM732761) = UDP-N-acetyl-alpha-D-muramoyl-L-alanyl-gamma-D-glutamyl-meso-2,6-diaminopimeloyl-D-alanyl-D-alanine (MNXM732166) + Undecaprenyl phosphate (MNXM733031)
Mass and charge balanced.
EC numbers: 2.7.8.13 (phospho-N-acetylmuramoyl-pentapeptide-transferase)

The same reaction in each source database:
- BiGG PAPPT3 (Phospho-N-acetylmuramoyl-pentapeptide-transferase (meso-2,6-diaminopimelate)): Undecaprenyl-diphospho-N-acetylmuramoyl-L-alanyl-D-glutamyl-meso-2,6-diaminopimeloyl-D-alanyl-D-alanine + UMP C9H11N2O9P = Undecaprenyl phosphate + UDP-N-acetylmuramoyl-L-alanyl-D-glutamyl-meso-2,6-diaminopimeloyl-D-alanyl-D-alanine
- VMH PAPPT3: Undecaprenyl phosphate + UDP-N-acetylmuramoyl-L-alanyl-D-glutamyl-meso-2,6-diaminopimeloyl-D-alanyl-D-alanine => UMP + Undecaprenyl-diphospho-N-acetylmuramoyl-L-alanyl-D-glutamyl-meso-2,6-diaminopimeloyl-D-alanyl-D-alanine
